A human disease entry

Genes
* PHF6 (PHD finger protein 6)

This disease is Borjeson-Forssman-Lehmann syndrome.
KEGG disease H01915
Category: Congenital malformation

Borjeson-Forssman-Lehmann syndrome (BFLS) is a rare, X-linked mental retardation syndrome. BFLS is characterized by severe intellectual disability, epilepsy, microcephaly, coarse facial features, long ears, short stature, obesity, gynecomastia, tapering fingers, and shortened toes. Mutations in the zinc finger gene PHF6 are the cause of BFLS.

Parent group
* X-linked syndromic intellectual developmental disorder

Classification
* Human diseases in ICD-11 classification > 20 Developmental anomalies > Multiple developmental anomalies or syndromes > LD29  Syndromes with obesity as a major feature

Comment
* See also H00658 Syndromic X-linked mental retardation.

Cross-references
* ICD-11: LD29
* MeSH: C536575
* OMIM: 301900

References
* Gecz J et al. The Borjeson-Forssman-Lehman syndrome (BFLS, MIM #301900). Eur J Hum Genet 14:1233-7 (2006) doi:10.1038/sj.ejhg.5201639
* Turner G et al. The clinical picture of the Borjeson-Forssman-Lehmann syndrome in males and heterozygous females with PHF6 mutations. Clin Genet 65:226-32 (2004) doi:10.1111/j.0009-9163.2004.00215.x
